EC 6.3.4.4: adenylosuccinate synthase (BRENDA) (part 1 of 5)
Reaction: GTP + IMP + L-aspartate = GDP + phosphate + N6-(1,2-dicarboxyethyl)-AMP
Class: Ligases > Forming carbon-nitrogen bonds > Other carbon-nitrogen ligases
Synonyms: adenosylsuccinate synthase, adenosylsuccinate synthetase, adenylo-succinate synthetase, Adenylosuccinate synthase, Adenylosuccinate synthetase, adenylosuccinate synthetase 1, AdSS, AdSS1, AdSS2, AdSSL1, AMPSase, AMPsS, Arabdss, AS-synthetase, ASS, IMP--aspartate ligase, IMP-aspartate ligase, mouse muscle synthetase, PfAdSS, purA, Succino-AMP synthetase, Succinoadenylic kinosynthetase, Wheatadss
BRENDA pathways: purine metabolism
KEGG pathways: Alanine, aspartate and glutamate metabolism; Purine metabolism
MetaCyc pathways: adenosine ribonucleotides de novo biosynthesis

Protein:
- Escherichia coli, Rattus norvegicus, Dictyostelium discoideum, Azotobacter vinelandii, Bacillus subtilis, Gallus gallus, Homo sapiens, Leishmania donovani, Oryctolagus cuniculus, Schizosaccharomyces pombe, Sus scrofa, Triticum aestivum, Trypanosoma cruzi, Ocimum basilicum, Saccharomyces cerevisiae, Arabidopsis thaliana, Zea mays, Acidithiobacillus ferrooxidans, Haemophilus influenzae, Methanocaldococcus jannaschii, Pyrococcus sp., Pyrococcus sp. ST700, Abutilon theophrasti, Alopecurus myosuroides, Amaranthus retroflexus, Avena fatua, Echinochloa crus-galli, Helianthus annuus, Ipomoea hederacea, Setaria faberi, Plasmodium falciparum, Aspergillus nidulans, Aspergillus nidulans pabaA1, Mus musculus, Halobacterium salinarum, Haloferax volcanii, Bacillus subtilis 168, Oryza sativa [Serra 1988, Cooper 1986, Jahngen 1984, Stayton 1983, Porter 1983, Matsuda 1980, Harada 1979, Spector 1979, Fischer 1978, Markham 1977, Ogawa 1977, Spector 1976, Van der Weyden 1974, Muirhead 1974, Nagy 1973, Fonne-Pfister 1996, Wiesmuller 1991, Silva 1995, Poland 1996a, Poland 1997, Poland 1996c, Kang 1995, Powell 1992, Gallert 1996, Siehl 1996]
- further papers [Walters 1997, Honzatko 1999a, Honzatko 1999c, Lee 1999, Ryzhova 1998, Wang 1998, Schmitzer 2000, Jayalakshmi 2002, Raman 2004, Zhang 2008, Mehrotra 2008, Oestreicher 2008, Honore 2008, Miller 2009, Hitomi 2011, Stuer-Lauridsen 1998, Nomura 2014]
- 2 isozymic forms: acidic type L, and basic type M; Rattus norvegicus [Stayton 1983, Matsuda 1977]
- B; Escherichia coli, Escherichia coli B / ATCC 11303 [Stayton 1979]
- Cryptococcus neoformans variant grubii; Cryptococcus neoformans, Cryptococcus neoformans H99 [Blundell 2013]
- cloned into the temperature-inducible, high-copy-number plasmid vector, pMOB45. Upon temperature induction, cells containing this plasmid produce adenylosuccinate synthetase at approximately 40times the wild-type level; Escherichia coli [Bass 1987]
- human; Homo sapiens [Honzatko 1999a]
- maize; Zea mays [Honzatko 1999a]
- mouse; Mus musculus [Honzatko 1999a, Lewis 1999, Iancu 2001, Borza 2003, Wen 2002]
- rabbit; Oryctolagus cuniculus [Honzatko 1999a]
- rat; Rattus norvegicus [Honzatko 1999a, Wen 2002]
- strains BW25113 and MP101; Escherichia coli [Pimkin 2008]
- wheat; Triticum aestivum [Honzatko 1999a]
- wild-type and mutant R143L; Escherichia coli [Moe 1996]
- wild-type and mutant R147L; Escherichia coli [Dong 1991]
- wild-type and mutant enzymes; Escherichia coli [Liu 1992]
- wild-type and mutant enzymes D13A, E14A, H41N, and K16Q; Escherichia coli [Kang 1997]
- wild-type and mutant enzymes D333N, D333E, and D333Q; Escherichia coli [Kang 1994b]
- wild-type and mutant enzymes L228A, S240A, and Q224E; Escherichia coli [Wang 1997b]
- wild-type and mutant enzymes R143L and D13A; Escherichia coli [Kang 1996]
- wild-type and mutant enzymes R303L, R304L, and R305L; Escherichia coli [Wang 1995]
- wild-type and mutant enzymes, R132K, R143L, and D231A; Escherichia coli [Wang 1997a]
- wild-type and mutant enzymes: G15V, K331L, and K331R; Escherichia coli [Kang 1994a]
- yeast; Saccharomyces cerevisiae [Honzatko 1999b, Lipps 1999]
- Adss (Q9U8D3); Plasmodium falciparum [Eaazhisai 2004, Mehrotra 2010, Mehrotra 2012]
- ADSS1 (A4Z6H0), ADSS2 (A4Z6H1); Sus scrofa [Li 2007]
- Adss1 (P28650); Mus musculus [Iancu 2006]
- Adss1 (P28650) (mouse); Mus musculus [Iancu 2002]
- ADSS1 (Q8N142); Homo sapiens [Sun 2005]
- O24396 (wheat); Triticum aestivum [Prade 2000]
- purA (O58187); Pyrococcus horikoshii, Pyrococcus horikoshii OT-3 [Wang 2011, Vemparala 2011]
- purA (P0A7D4); Escherichia coli [Poland 1996b, Hou 1999, Hou 2002, Gorrell 2002, Iancu 2006, Vemparala 2011]
- purA (P29726); Bacillus subtilis, Bacillus subtilis 168 [Wang 2016]
- purA (Q57981); Methanocaldococcus jannaschii, Methanocaldococcus jannaschii DSM 2661 [Mehrotra 2007, Karnawat 2016]
- purA (Q59726); Pyrococcus sp., Pyrococcus sp. ST700 [Bouyoub 1996]
- PURA (Q96529); Arabidopsis thaliana [Prade 2000]

Reaction and mechanism:
- GTP + IMP + L-aspartate = GDP + phosphate + N6-(1,2-dicarboxyethyl)-AMP (fully random mechanism); Schizosaccharomyces pombe [Nagy 1973]
- GTP + IMP + L-aspartate = GDP + phosphate + N6-(1,2-dicarboxyethyl)-AMP (fully random terter mechanism); Dictyostelium discoideum [Jahngen 1984]
- GTP + IMP + L-aspartate = GDP + phosphate + N6-(1,2-dicarboxyethyl)-AMP (phosphate-binding region of adenylosuccinate synthetase is involved in a conformational change induced by GTP and IMP binding. GTP and IMP binding depend on the presence of the other substrate at the active site of the enzyme); Escherichia coli [Kang 1994a]
- GTP + IMP + L-aspartate = GDP + phosphate + N6-(1,2-dicarboxyethyl)-AMP (random sequential binding mechanism); Rattus norvegicus [Cooper 1986]
- GTP + IMP + L-aspartate = GDP + phosphate + N6-(1,2-dicarboxyethyl)-AMP (rapid equilibrium random AB steady-state ordered C kinetic mechanism); Methanocaldococcus jannaschii [Mehrotra 2007]
- GTP + IMP + L-aspartate = GDP + phosphate + N6-(1,2-dicarboxyethyl)-AMP (sequential mechanism with a fully random order of substrate addition); Azotobacter vinelandii [Markham 1977]
- GTP + IMP + L-aspartate = GDP + phosphate + N6-(1,2-dicarboxyethyl)-AMP (sequential rapid equilibrium fully random mechanism); Homo sapiens [Van der Weyden 1974]

Natural substrates and products:
- GTP + IMP + L-Asp -> ? (first committed step towards the de novo biosynthesis of AMP); Escherichia coli, Homo sapiens [Serra 1988, Bass 1987, Powell 1992]
- GTP + IMP + L-Asp -> ? (penultimate step in pathway of AMP biosynthesis); Azotobacter vinelandii [Porter 1983]
- GTP + IMP + L-Asp -> ? (plays an important role in the interconversion of purines); Escherichia coli, Dictyostelium discoideum [Bass 1987, Wiesmuller 1991]
- GTP + IMP + L-Asp -> GDP + phosphate + adenylosuccinate; Escherichia coli, Pyrococcus horikoshii, Plasmodium falciparum [Vemparala 2011, Mehrotra 2012]
- GTP + IMP + L-aspartate -> GDP + phosphate + adenylosuccinate; Escherichia coli, Saccharomyces cerevisiae, Mus musculus, Arabidopsis thaliana, Helianthus annuus, Echinochloa crus-galli, Amaranthus retroflexus, Avena fatua, Setaria faberi, Alopecurus myosuroides, Ipomoea hederacea, Abutilon theophrasti [Honzatko 1999c, Ryzhova 1998, Lewis 1999, Hou 1999, Schmitzer 2000]
- GTP + IMP + L-aspartate -> GDP + phosphate + adenylosuccinate (acidic and basic isozymes, which participates in the first committed step of de novo AMP biosynthesis and/or the purine nucleotide cycle); Mus musculus [Borza 2003]
- GTP + IMP + L-aspartate -> GDP + phosphate + adenylosuccinate (catalyzes the first committed step in the de novo biosynthesis of AMP); Mus musculus [Iancu 2001]
- GTP + IMP + L-aspartate -> GDP + phosphate + adenylosuccinate (catalyzes the first step in the conversion of IMP to AMP in de novo purine nucleotide metabolism); Escherichia coli [Lee 1999]
- GTP + IMP + L-aspartate -> GDP + phosphate + adenylosuccinate (catalyzing the first committed step in de novo biosynthesis of AMP); Escherichia coli [Hou 2002]
- GTP + IMP + L-aspartate -> GDP + phosphate + adenylosuccinate (catalyzing the first committed step in the biosynthesis of AMP); Escherichia coli [Wang 1998]
- GTP + IMP + L-aspartate -> GDP + phosphate + adenylosuccinate (catalyzing the first step in the de novo synthesis of adenylmonophosphate); Arabidopsis thaliana [Prade 2000]
- GTP + IMP + L-aspartate -> GDP + phosphate + adenylosuccinate (catalyzing the first step in the de novo sythesis of adenylmonophosphate); Triticum aestivum [Prade 2000]
- GTP + IMP + L-aspartate -> GDP + phosphate + adenylosuccinate (first committed step in AMP synthesis. Isoenzyme AdSS1 has a potential role in muscle metabolism); Homo sapiens [Sun 2005]
- GTP + IMP + L-aspartate -> GDP + phosphate + adenylosuccinate (first committed step in the de novo biosynthesis of AMP, thermodynamically coupling the hydrolysis of GTP to the formation of adenylosuccinate from L-aspartate and IMP); Escherichia coli [Honzatko 1999c]
- GTP + IMP + L-aspartate -> GDP + phosphate + adenylosuccinate (first committed step in the de novo biosynthesis of adenosine monophosphate and component of the purine nucleotide cycle); Acidithiobacillus ferrooxidans, Pyrococcus sp., Haemophilus influenzae, Bacillus subtilis, Mus musculus, Escherichia coli, Homo sapiens, Rattus norvegicus, Triticum aestivum, Oryctolagus cuniculus, Zea mays, Arabidopsis thaliana, Dictyostelium discoideum, Schizosaccharomyces pombe, Leishmania donovani, Azotobacter vinelandii, Trypanosoma cruzi, Methanocaldococcus jannaschii, Pyrococcus sp. ST700, Saccharomyces cerevisiae [Honzatko 1999a, Honzatko 1999b]
- GTP + IMP + L-aspartate -> GDP + phosphate + adenylosuccinate (function in adenine nucleotide biosynthesis); Rattus norvegicus [Wen 2002]
- GTP + IMP + L-aspartate -> GDP + phosphate + adenylosuccinate (governs the committed step of AMP biosynthesis); Mus musculus [Iancu 2002]
- GTP + IMP + L-aspartate -> GDP + phosphate + adenylosuccinate (governs the first committed step in de novo biosynthesis of AMP plays a significant role in de novo purine nucleotide biosynthesis, the purine nucleotide cycle, and/or salvage pathway for nucleotides); Escherichia coli [Gorrell 2002]
- GTP + IMP + L-aspartate -> GDP + phosphate + adenylosuccinate (key enzyme for the synthesis of adenosine de novo, first committed step in synythesis of adenosine, located at the branchpoint of AMP and GMP synthesis); Saccharomyces cerevisiae [Lipps 1999]
- GTP + IMP + L-aspartate -> GDP + phosphate + adenylosuccinate (salvage pathway); Plasmodium falciparum [Jayalakshmi 2002]
- GTP + IMP + L-aspartate -> GDP + phosphate + adenylosuccinate (salvage pathway, catalyzing the first committed step in the synthesis of AMP from IMP); Plasmodium falciparum [Eaazhisai 2004]
- GTP + IMP + L-aspartate -> GDP + phosphate + N6-(1,2-dicarboxyethyl)-AMP (function in adenine nucleotide biosynthesis); Mus musculus [Wen 2002]

Substrates and products:
- ATP cannot be used as substrate instead of GTP; Saccharomyces cerevisiae [Ryzhova 1998]
- ATP is no substrate; Saccharomyces cerevisiae [Lipps 1999]
- vertebrates possess two isozymes, the acidic is similar to the synthetase from bacteria and plants, the basic isozyme participates in the purine nucleotide cycle; Mus musculus [Iancu 2001]
- 2'-dGTP + IMP + L-aspartate -> 2'-dGDP + phosphate + adenylosuccinate; Saccharomyces cerevisiae [Ryzhova 1998]
- ATP + IMP + L-Asp -> GDP + phosphate + adenylosuccinate; Escherichia coli, Mus musculus, Halobacterium salinarum, Haloferax volcanii [Iancu 2006, Stuer-Lauridsen 1998]
- ddGTP + IMP + L-aspartate -> ddGDP + phosphate + adenylosuccinate; Saccharomyces cerevisiae [Ryzhova 1998]
- GTP + 2'-dIMP + L-Asp -> GDP + phosphate + 2'-deoxysuccinoAMP; Oryctolagus cuniculus, Leishmania donovani, Trypanosoma cruzi, Escherichia coli, Mus musculus [Stayton 1983, Spector 1979, Iancu 2006]
- GTP + 2'-dIMP + L-Asp -> GDP + phosphate + 2'-deoxysuccinoAMP (61% of the efficiency of IMP as substrate, V/Km); Oryctolagus cuniculus [Spector 1976]
- GTP + 4-hydroxypyrazolo[3,4-d]pyrimidine ribonucleotide + L-Asp -> GDP + phosphate + 4-aminopyrazolo[3,4-d]pyrimidine ribonucleotide; Leishmania donovani, Trypanosoma cruzi, Escherichia coli [Stayton 1983, Moe 1996]
- GTP + 4-hydroxypyrazolo[3,4-d]pyrimidine ribonucleotide + L-Asp -> GDP + phosphate + 4-aminopyrazolo[3,4-d]pyrimidine ribonucleotide (i.e. allopurinol ribonucleotide); Leishmania donovani [Spector 1979]
- GTP + 8-azaIMP + L-Asp -> GDP + phosphate + 8-azasuccinoAMP; Leishmania donovani, Trypanosoma cruzi [Stayton 1983, Spector 1979]
- GTP + beta-D-arabinosylIMP + L-Asp -> GDP + phosphate + arabinosylsuccinoAMP; Oryctolagus cuniculus, Leishmania donovani, Trypanosoma cruzi [Stayton 1983, Spector 1979]
- GTP + beta-D-arabinosylIMP + L-Asp -> GDP + phosphate + arabinosylsuccinoAMP (8.8% of the efficiency of IMP as substrate , V/Km); Oryctolagus cuniculus [Spector 1976]
- GTP + IMP + 6-methoxypurine nucleotide -> ?; Oryctolagus cuniculus [Spector 1976]
- GTP + IMP + Ala-3-nitronate -> GDP + phosphate + N6-(L-1-carboxy-2-nitroethyl)AMP; Azotobacter vinelandii [Porter 1983]
- GTP + IMP + cysteine sulfinate -> ?; Azotobacter vinelandii [Porter 1983]
- GTP + IMP + hydroxylamine -> GDP + phosphate + ?; Escherichia coli [Gorrell 2002]
- GTP + IMP + L-Asp -> GDP + phosphate + adenylosuccinate; Escherichia coli, Rattus norvegicus, Dictyostelium discoideum, Gallus gallus, Bacillus subtilis, Homo sapiens, Sus scrofa, Triticum aestivum, Oryctolagus cuniculus, Schizosaccharomyces pombe, Leishmania donovani, Azotobacter vinelandii, Trypanosoma cruzi, Escherichia coli B / ATCC 11303, Ocimum basilicum, Saccharomyces cerevisiae, Zea mays, Arabidopsis thaliana, Methanocaldococcus jannaschii, Aspergillus nidulans, Aspergillus nidulans pabaA1, Mus musculus, Plasmodium falciparum [Serra 1988, Bass 1987, Cooper 1986, Jahngen 1984, Stayton 1983, Porter 1983, Matsuda 1980, Harada 1979, Spector 1979, Stayton 1979, Fischer 1978, Matsuda 1977, Ogawa 1977, Spector 1976, Van der Weyden 1974, Muirhead 1974, Nagy 1973, Fonne-Pfister 1996, Wiesmuller 1991, Silva 1995, Poland 1996a, Moe 1996, Kang 1994a, Poland 1996b, Poland 1997]
- GTP + IMP + L-Asp -> GDP + phosphate + adenylosuccinate; further papers [Kang 1997, Dong 1991, Kang 1994b, Kang 1996, Wang 1995, Poland 1996c, Kang 1995, Wang 1997a, Wang 1997b, Liu 1992, Powell 1992, Gallert 1996, Siehl 1996, Walters 1997, Pimkin 2008, Zhang 2008, Mehrotra 2008, Oestreicher 2008, Honore 2008, Mehrotra 2010]
- GTP + IMP + L-Asp -> GDP + phosphate + adenylosuccinate (r); Azotobacter vinelandii [Markham 1977]
- GTP + IMP + L-aspartate -> GDP + phosphate + adenylosuccinate; Acidithiobacillus ferrooxidans, Pyrococcus sp., Haemophilus influenzae, Bacillus subtilis, Mus musculus, Escherichia coli, Homo sapiens, Rattus norvegicus, Triticum aestivum, Oryctolagus cuniculus, Zea mays, Arabidopsis thaliana, Dictyostelium discoideum, Schizosaccharomyces pombe, Leishmania donovani, Azotobacter vinelandii, Trypanosoma cruzi, Methanocaldococcus jannaschii, Pyrococcus sp. ST700, Saccharomyces cerevisiae, Plasmodium falciparum [Honzatko 1999a, Honzatko 1999b, Lipps 1999, Lee 1999, Wang 1998, Iancu 2001, Iancu 2002, Hou 2002, Gorrell 2002, Borza 2003, Wen 2002, Prade 2000, Eaazhisai 2004, Jayalakshmi 2002, Raman 2004]
- GTP + IMP + L-aspartate -> GDP + phosphate + N6-(1,2-dicarboxyethyl)-AMP; Mus musculus, Bacillus subtilis, Escherichia coli, Oryza sativa, Bacillus subtilis 168 [Wen 2002, Nomura 2014]
- GTP + IMP + L-aspartate -> GDP + phosphate + N6-(1,2-dicarboxyethyl)-AMP (product: i.e. adenylosuccinate); Methanocaldococcus jannaschii, Methanocaldococcus jannaschii DSM 2661 [Mehrotra 2007]
- GTP + ITP + L-aspartate -> ?; Saccharomyces cerevisiae [Ryzhova 1998]
- ITP + IMP + L-Asp -> IDP + phosphate + adenylosuccinate; Escherichia coli [Kang 1994b]
- ITP + IMP + L-Asp -> IDP + phosphate + adenylosuccinate (product: ITP can be used for ATP biosynthesis via adenylosuccinate synthase in place of guanosine triphosphate); Homo sapiens [Hitomi 2011]
- ITP + IMP + L-aspartate -> IDP + phosphate + adenylosuccinate; Saccharomyces cerevisiae [Ryzhova 1998]
- UTP + IMP + L-Asp -> UDP + phosphate + adenylosuccinate; Escherichia coli [Kang 1994b]
- XTP + IMP + L-Asp -> XDP + phosphate + adenylosuccinate; Escherichia coli [Kang 1994b]

References:
[Serra 1988] Serra, M.A.; Bass, M.B.; Fromm, H.J.; Honzatko, R.B. Preliminary X-ray crystallographic study of adenylosuccinate synthetase from Escherichia coli (1988), J. Mol. Biol., 200, 753-754.
[Bass 1987] Bass, M.B.; Fromm, H.J.; Stayton, M.M. Overproduction, purification, and characterization of adenylosuccinate synthetase from Escherichia coli (1987), Arch. Biochem. Biophys., 256, 335-342.
[Cooper 1986] Cooper, B.F.; Fromm, H.J.; Rudolph, F.B. Isotope exchange at equilibrium studies with rat muscle adenylosauccinate synthetase (1986), Biochemistry, 25, 7323-7327.
[Jahngen 1984] Jahngen, E.G.E.; Rossomando, E.F. Adenylosuccinate synthetase from Dictyostelium discoideum: effects of hadacidin analogs and binding of [14C]hadacidin (1984), Arch. Biochem. Biophys., 229, 145-154.
[Stayton 1983] Stayton, M.M.; Rudolph, F.B.; Fromm, H.J. Regulation, genetics, and properties of adenylosuccinate synthetase (1983), Curr. Top. Cell. Regul., 22, 103-141.
[Porter 1983] Porter, D.J.T.; Rudie, N.G.; Bright, H.J. Nitro analogs of substrates for adenylosuccinate synthetase and adenylosuccinate lyase (1983), Arch. Biochem. Biophys., 225, 157-163.
[Matsuda 1980] Matsuda, Y.; Shimura, K.; Shiraki, H.; Nakagawa, H. Purification and properties of adenylosuccinate synthetase from Yoshida sarcoma ascites tumor cells (1980), Biochim. Biophys. Acta, 616, 340-350.
[Harada 1979] Harada, S.; Matsuura, Y.; Tanaka, N.; Kakudo, M.; Matsuda, Y.; Ogawa, H.; Shiraki, H.; Nakagawa, H. Preliminary crystallographic data for adenylosuccinate synthetase from rabbit skeletal muscle (1979), J. Mol. Biol., 132, 729-731.
[Spector 1979] Spector, T.; Jones, T.E.; Elion, G.B. Specificity of adenylosuccinate synthetase and adenylosuccinate lyase from Leishmania donovani. Selective amination of an antiprotozoal agent (1979), J. Biol. Chem., 254, 8422-8426.
[Stayton 1979] Stayton, M.M.; Fromm, H.J. Guanosine 5'-diphosphate-3'-diphosphate inhibition of adenylosuccinate synthetase (1979), J. Biol. Chem., 254, 2579-2581.
[Fischer 1978] Fischer, H.E.; Muirhead, K.M.; Bishop, S.H. Adenylosuccinate synthetase (rabbit muscle, heart, and liver) (1978), Methods Enzymol., 51, 207-213.
[Markham 1977] Markham, G.D.; Reed, G.H. Adenylosuccinate synthetase from Azotobacter vinelandii: purification, properties and steady-state kinetics (1977), Arch. Biochem. Biophys., 184, 24-35.
[Matsuda 1977] Matsuda, Y.; Ogawa, H.; Fukutome, S.; Shiraki, H.; Nakagawa, H. Adenylosuccinate synthetase in rat liver: the existence of two types and their regulatory roles (1977), Biochem. Biophys. Res. Commun., 78, 766-771.
[Ogawa 1977] Ogawa, H.; Shiraki, H.; Matsuda, Y.; Kakiuchi, K.; Nakagawa, H. Purification, crystallization, and properties of adenylosuccinate synthetase from rat skeletal muscle (1977), J. Biochem., 81, 859-869.
[Spector 1976] Spector, T.; Miller, R.L. Mammalian adenylosuccinate synthetase. Nucleotide monophosphate substrates and inhibitors (1976), Biochim. Biophys. Acta, 445, 509-517.
[Van der Weyden 1974] Van der Weyden, M.B.; Kelly, W.N. Human adenylosuccinate synthetase. Partial purification, kinetic and regulatory properties of the enzyme from placenta (1974), J. Biol. Chem., 249, 7282-7289.
[Muirhead 1974] Muirhead, K.M.; Bishop, S.H. Purification of adenylosuccinate synthetase from rabbit skeletal muscle (1974), J. Biol. Chem., 249, 459-464.
[Nagy 1973] Nagy, M.; Djembo-Taty, M.; Heslot, H. Regulation of the biosynthesis of purine nucleotides in Schizosaccharomyces pombe. II. Kinetic studies of adenylosuccinate synthetase (1973), Biochim. Biophys. Acta, 309, 1-10.
[Fonne-Pfister 1996] Fonne-Pfister, R.; Chemla, P.; Ward, E.; Girardet, M.; Kreuz, K.E.; Honzatko, R.B.; Fromm, H.J.; Schär, H.P.; Grutter, M.G.; Cowan-Jacob, S.W. The mode of action and the structure of a herbicide in the complex with its target: binding of activated hydantocidin to the feedback regulation site of adenylosuccinate synthetase (1996), Proc. Natl. Acad. Sci. USA, 93, 9431-9436.
[Wiesmuller 1991] Wiesmuller, L.; Wittbrodt, J.; Noegel, A.A.; Schleicher, M. Purification and cDNA-derived sequence of adenylosuccinate synthetase from Dictyostelium discoideum (1991), J. Biol. Chem., 266, 2480-2485.
[Silva 1995] Silva, M.M.; Poland, B.W.; Hoffman, C.R.; Fromm, H.J.; Honzatko, R.B. Refined crystal structure of unligated adenylosuccinate synthetase from Escherichia coli (1995), J. Mol. Biol., 254, 431-446.
[Poland 1996a] Poland, B.W.; Fromm, H.J.; Honzatko, R.B. Crystal structures of adenylosuccinate synthetase from Escherichia coli complexed with GDP, IMP hadacidin, NO3-, and Mg2+ (1996), J. Mol. Biol., 264, 1013-1027.
[Moe 1996] Moe, O.A.; Baker-Malcolm, J.F.; Wang, W.; Kang, C.; Fromm, H.J.; Colman, R.F. Involvement of arginine 143 in nucleotide substrate binding at the active site of adenylosuccinate synthetase from Escherichia coli (1996), Biochemistry, 35, 9024-9033.
[Kang 1994a] Kang, C.; Fromm, H.J. Characterization of the putative GTP-binding site residues of Escherichia coli adenylosuccinate synthetase by site-directed mutagenesis (1994), Arch. Biochem. Biophys., 310, 475-480.
[Poland 1996b] Poland, B.W.; Lee, S.F.; Subramanian, M.V.; Siehl, D.L.; Anderson, R.J.; Fromm, H.J.; Honzatko, R.B. Refined crystal structure of adenylsuccinate synthetase from Escherichia coli complexed with hydantocidin 5'-phosphate, GDP, HPO42-, Mg2+, and hadacidin (1996), Biochemistry, 35, 15753-15759.
[Poland 1997] Poland, B.W.; Bruns, C.; Fromm, H.J.; Honzatko, R.B. Entrapment of 6-thiophosphoryl-IMP in the active site of crystalline adenylosuccinate synthetase from Escherichia coli (1997), J. Biol. Chem., 272, 15200-15205.
[Kang 1997] Kang, C.; Sun, N.; Poland, B.W.; Gorrell, A.; Honzatko, R.B.; Fromm, H.J. Residues essential for catalysis and stability of the active site of Escherichia coli adenylosuccinate synthetase as revealed by directed mutation and kinetics (1997), J. Biol. Chem., 272, 11881-11885.
[Dong 1991] Dong, Q.; Liu, F.; Myers, A.M.; Fromm, H.J. Evidence for an arginine residue as the substrate binding site of Escherichia coli adenylosuccinate synthetase as studied by chemical modification and site-directed mutagenesis (1991), J. Biol. Chem., 266, 12228-12233.
[Kang 1994b] Kang, C.; Sun, N.; Honzatko, R.B.; Fromm, H.J. Replacement of Asp333 with Asn by site-directed mutagenesis changes the substrate specificity of Escherichia coli adenylosuccinate synthetase from guanosine 5'-triphosphate to xanthosine 5'-triphosphate (1994), J. Biol. Chem., 269, 24046-24049.
[Kang 1996] Kang, C.; Kim, S.; Fromm, H.J. Subunit complementation of Escherichia coli adenylosuccinate synthetase (1996), J. Biol. Chem., 271, 29722-29728.
[Wang 1995] Wang, W.; Poland, B.W.; Honzatko, R.B.; Fromm, H.J. Identification of arginine residues in the putative L-aspartate binding site of Escherichia coli adenylosuccinate synthetase (1995), J. Biol. Chem., 270, 13160-13168.
[Poland 1996c] Poland, B.W.; Hou, Z.; Bruns, C.; Fromm, H.J.; Honzatko, R.B. Refined crystal structures of guanine nucleotide complexes of adenylosuccinate synthetase from Escherichia coli (1996), J. Biol. Chem., 271, 15407-15413.
[Kang 1995] Kang, C.; Fromm, H.J. Identification of a essential second metal ion in the reaction mechanism of Escherichia coli adenylosuccinate synthetase (1995), J. Biol. Chem., 270, 15539-15544.
[Wang 1997a] Wang, W.; Gorrell, A.; Honzatko, R.B.; Fromm, H.J. A study of Escherichia coli adenylosuccinate synthetase association states and the interface residues of the homodimer (1997), J. Biol. Chem., 272, 7078-7084.
[Wang 1997b] Wang, W.; Hou, Z.; Honzatko, R.B.; Fromm, H.J. Relationship of the conserved residues in the IMP binding site to substrate recognition and catalysis in Escherichia coli adenylosuccinate synthetase (1997), J. Biol. Chem., 272, 16911-16916.
[Liu 1992] Liu, F.; Dong, Q.; Fromm, H.J. Site-directed mutagenesis of the phosphate-binding consensus sequence in Escherichia coli adenylosuccinate synthetase (1992), J. Biol. Chem., 267, 2388-2392.
[Powell 1992] Powell, S.M.; Zalkin, H.; Dixon, J.E. Cloning and characterization of the cDNA encoding human adenylosuccinate synthetase (1992), FEBS Lett., 303, 4-10.
[Gallert 1996] Gallert, K.C.; Ohanjan, T.; Daignan-Fornier, B.; Lottspeich, F.; Krauss, G. Enzymatic properties and inhibition by single-stranded autonomously replicating sequences of adenylosuccinate synthase from Saccharomyces cerevisiae (1996), Eur. J. Biochem., 239, 487-493.
[Siehl 1996] Siehl, D.L.; Subramanian, M.V.; Walters, E.W.; Lee, S.F.; Anderson, R.J.; Toschi, A.G. Adenylosuccinate synthetase: site of action of hydantocidin, a microbial phytotoxin (1996), Plant Physiol., 110, 753-758.
[Walters 1997] Walters, E.W.; Lee, S.F.; Niderman, T.; Bernasconi, P.; Subramanian, M.V.; Siehl, D.L. Adenylosuccinate synthetase from maize. Purification, properties, and mechanism of inhibition by 5'-phosphohydantocidin (1997), Plant Physiol., 114, 549-555.
[Honzatko 1999a] Honzatko, R.B.; Stayton, M.M.; Fromm, H.J. Adenylosuccinate synthetase: Recent developments (1999), Adv. Enzymol. Relat. Areas Mol. Biol., 73, 57-102.
[Honzatko 1999b] Honzatko, R.B.; Stayton, M.M.; Fromm, H.J. Adenylosuccinate synthetase: Recent developments (1999), Adv. Enzymol. Relat. Areas Mol. Biol., 73; 57-102, ix-x.
[Honzatko 1999c] Honzatko, R.B.; Fromm, H.J. Structure-function studies of adenylosuccinate synthetase from Escherichia coli (1999), Arch. Biochem. Biophys., 370, 1-8.
[Lipps 1999] Lipps, G.; Krauss, G. Adenylosuccinate synthase from Saccharomyces cerevisiae: homologous overexpression, purification and characterization of the recombinant protein (1999), Biochem. J., 341, 537-543.
[Lee 1999] Lee, P.; Gorrell, A.; Fromm, H.J.; Colman, R.F. Implication of arginine-131 and arginine-303 in the substrate site of adenylosuccinate synthetase of Escherichia coli by affinity labeling with 6-(4-bromo-2,3-dioxobutyl)thioadenosine 5'-monophosphate (1999), Biochemistry, 38, 5754-5763.
[Ryzhova 1998] Ryzhova, T.A.; Andreichuk, Y.V.; Domkin, V.D. Adenylosuccinate synthetase of the yeast Saccharomyces cerevisiae: purification and properties (1998), Biochemistry, 63, 650-656.
[Wang 1998] Wang, W.; Gorrell, A.; Hou, Z.; Honzatko, R.B.; Fromm, H.J. Ambiguities in mapping the active site of a conformationally dynamic enzyme by directed mutation. Role of dynamics in structure-function correlations in Escherichia coli adenylosuccinate synthetase (1998), J. Biol. Chem., 273, 16000-16004.
[Lewis 1999] Lewis, A.L.; Xia, Y.; Datta, S.K.; McMillin, J.; Kellems, R.E. Combinatorial interactions regulate cardiac expression of the murine adenylosuccinate synthetase 1 gene (1999), J. Biol. Chem., 274, 14188-14197.
[Hou 1999] Hou, Z.; Cashel, M.; Fromm, H.J.; Honzatko, R.B. Effectors of the stringent response target the active site of Escherichia coli adenylosuccinate synthetase (1999), J. Biol. Chem., 274, 17505-17510.
[Iancu 2001] Iancu, C.V.; Borza, T.; Choe, J.Y.; Fromm, H.J.; Honzatko, R.B. Recombinant mouse muscle adenylosuccinate synthetase: overexpression, kinetics, and crystal structure (2001), J. Biol. Chem., 276, 42146-42152.
[Iancu 2002] Iancu, C.V.; Borza, T.; Fromm, H.J.; Honzatko, R.B. Feedback inhibition and product complexes of recombinant mouse muscle adenylosuccinate synthetase (2002), J. Biol. Chem., 277, 40536-40543.
[Hou 2002] Hou, Z.; Wang, W.; Fromm, H.J.; Honzatko, R.B. IMP alone organizes the active site of adenylosuccinate synthetase from Escherichia coli (2002), J. Biol. Chem., 277, 5970-5976.
[Gorrell 2002] Gorrell, A.; Wang, W.; Underbakke, E.; Hou, Z.; Honzatko, R.B.; Fromm, H.J. Determinants of L-L-aspartate and IMP recognition in Escherichia coli adenylosuccinate synthetase (2002), J. Biol. Chem., 277, 8817-8821.
[Borza 2003] Borza, T.; Iancu, C.V.; Pike, E.; Honzatko, R.B.; Fromm, H.J. Variations in the response of mouse isozymes of adenylosuccinate synthetase to inhibitors of physiological relevance (2003), J. Biol. Chem., 278, 6673-6679.
[Wen 2002] Wen, H.Y.; Xia, Y.; Young, M.E.; Taegtmeyer, H.; Kellems, R.E. The adenylosuccinate synthetase-1 gene is activated in the hypertrophied heart (2002), J. Cell. Mol. Med., 6, 235-243.
[Prade 2000] Prade, L.; Cowan-Jacob, S.W.; Chemla, P.; Potter, S.; Ward, E.; Fonne-Pfister, R. Structures of adenylosuccinate synthetase from Triticum aestivum and Arabidopsis thaliana (2000), J. Mol. Biol., 296, 569-577.
[Eaazhisai 2004] Eaazhisai, K.; Jayalakshmi, R.; Gayathri, P.; Anand, R.P.; Sumathy, K.; Balaram, H.; Murthy, M.R. Crystal structure of fully ligated adenylosuccinate synthetase from Plasmodium falciparum (2004), J. Mol. Biol., 335, 1251-1264.
[Schmitzer 2000] Schmitzer, P.R.; Graupner, P.R.; Chapin, E.L.; Fields, S.C.; Gilbert, J.R.; Gray, J.A.; Peacock, C.L.; Gerwick, B.C. Ribofuranosyl triazolone: A natural product herbicide with activity on adenylosuccinate synthetase following phosphorylation (2000), J. Nat. Prod., 63, 777-781.
[Jayalakshmi 2002] Jayalakshmi, R.; Sumathy, K.; Balaram, H. Purification and characterization of recombinant Plasmodium falciparum adenylosuccinate synthetase expressed in Escherichia coli (2002), Protein Expr. Purif., 25, 65-72.
[Raman 2004] Raman, J.; Mehrotra, S.; Anand, R.P.; Balaram, H. Unique kinetic mechanism of Plasmodium falciparum adenylosuccinate synthetase (2004), Mol. Biochem. Parasitol., 138, 1-8.
[Sun 2005] Sun, H.; Li, N.; Wang, X.; Chen, T.; Shi, L.; Zhang, L.; Wang, J.; Wan, T.; Cao, X. Molecular cloning and characterization of a novel muscle adenylosuccinate synthetase, AdSSL1, from human bone marrow stromal cells (2005), Mol. Cell. Biochem., 269, 85-94.
[Iancu 2006] Iancu, C.V.; Zhou, Y.; Borza, T.; Fromm, H.J.; Honzatko, R.B. Cavitation as a mechanism of substrate discrimination by adenylosuccinate synthetases (2006), Biochemistry, 45, 11703-11711.
[Li 2007] Li, X.; Zhu, Z.; Mo, D.; Wang, H.; Yang, S.; Zhao, S.; Li, K. Comparative molecular characterization of ADSS1 and ADSS2 genes in pig (Sus scrofa) (2007), Comp. Biochem. Physiol. B, 147B, 271-277.
[Pimkin 2008] Pimkin, M.; Markham, G.D. The CBS subdomain of inosine 5-monophosphate dehydrogenase regulates purine nucleotide turnover (2008), Mol. Microbiol., 68, 342-359.
[Zhang 2008] Zhang, F.; Sham, P.C.; Fan, H.; Xu, Y.; Huang, X.; So, H.; Song, Y.; Liu, P. An association study of ADSS gene polymorphisms with schizophrenia (2008), Behav. Brain Funct., 4, 39.
[Mehrotra 2008] Mehrotra, S.; Balaram, H. Methanocaldococcus jannaschii adenylosuccinate synthetase: Studies on temperature dependence of catalytic activity and structural stability (2008), Biochim. Biophys. Acta, 1784, 2019-2028.
[Oestreicher 2008] Oestreicher, N.; Ribard, C.; Scazzocchio, C. The nadA gene of Aspergillus nidulans, encoding adenine deaminase, is subject to a unique regulatory pattern (2008), Fungal Genet. Biol., 45, 760-775.
[Honore 2008] Honore, B.; Buus, S.; Claesson, M.H. Identification of differentially expressed proteins in spontaneous thymic lymphomas from knockout mice with deletion of p53 (2008), Proteome Sci., 6, 18.
[Miller 2009] Miller, J.C.; Blake, D.C.; Herzog, C.R. Adenylosuccinate synthetase 1 gene is a novel target of deletion in lung adenocarcinoma (2009), Mol. Carcinog., 48, 1116-1122.
[Mehrotra 2010] Mehrotra, S.; Mylarappa, B.N.; Iyengar, P.; Balaram, H. Studies on active site mutants of P. falciparum adenylosuccinate synthetase: insights into enzyme catalysis and activation (2010), Biochim. Biophys. Acta, 1804, 1996-2002.
[Hitomi 2011] Hitomi, Y.; Cirulli, E.T.; Fellay, J.; McHutchison, J.G.; Thompson, A.J.; Gumbs, C.E.; Shianna, K.V.; Urban, T.J.; Goldstein, D.B. Inosine triphosphate protects against ribavirin-induced adenosine triphosphate loss by adenylosuccinate synthase function (2011), Gastroenterology, 140, 1314-1321.
[Wang 2011] Wang, X.; Akasaka, R.; Takemoto, C.; Morita, S.; Yamaguchi, M.; Terada, T.; Shirozu, M.; Yokoyama, S.; Chen, S.; Si, S.; Xie, Y. Overexpression, purification, crystallization and preliminary crystallographic studies of a hyperthermophilic adenylosuccinate synthetase from Pyrococcus horikoshii OT3 (2011), Acta Crystallogr. Sect. F, 67, 1551-1555.
[Bouyoub 1996] Bouyoub, A.; Barbier, G.; Forterre, P.; Labedan, B. The adenylosuccinate synthetase from the hyperthermophilic archaeon Pyrococcus species displays unusual structural features (1996), J. Mol. Biol., 261, 144-154.
[Blundell 2013] Blundell, R.D.; Williams, S.J.; Morrow, C.A.; Ericsson, D.J.; Kobe, B.; Fraser, J.A. Purification, crystallization and preliminary X-ray analysis of adenylosuccinate synthetase from the fungal pathogen Cryptococcus neoformans (2013), Acta Crystallogr. Sect. F, 69, 1033-1036.
[Mehrotra 2007] Mehrotra, S.; Balaram, H. Kinetic characterization of adenylosuccinate synthetase from the thermophilic archaea Methanocaldococcus jannaschii (2007), Biochemistry, 46, 12821-12832.
[Vemparala 2011] Vemparala, S.; Mehrotra, S.; Balaram, H. Role of loop dynamics in thermal stability of mesophilic and thermophilic adenylosuccinate synthetase: a molecular dynamics and normal mode analysis study (2011), Biochim. Biophys. Acta, 1814, 630-637.
[Mehrotra 2012] Mehrotra, S.; B Ningappa, M.; Raman, J.; Anand, R.P.; Balaram, H. Mutational analysis of cysteine 328 and cysteine 368 at the interface of Plasmodium falciparum adenylosuccinate synthetase (2012), Biochim. Biophys. Acta, 1824, 589-597.
[Stuer-Lauridsen 1998] Stuer-Lauridsen, B.; Nygaard, P. Purine salvage in two halophilic archaea: characterization of salvage pathways and isolation of mutants resistant to purine analogs (1998), J. Bacteriol., 180, 457-463.
[Karnawat 2016] Karnawat, V.; Mehrotra, S.; Balaram, H.; Puranik, M. Exquisite modulation of the active site of Methanocaldococcus jannaschii adenylosuccinate synthetase in forward reaction complexes (2016), Biochemistry, 55, 2491-2499 .
[Nomura 2014] Nomura, Y.; Nozawa, A.; Tozawa, Y. Biochemical analyses of ppGpp effect on adenylosuccinate synthetases, key enzymes in purine biosynthesis in rice (2014), Biosci. Biotechnol. Biochem., 78, 1022-1025 .
[Wang 2016] Wang, X.; Wang, G.; Li, X.; Fu, J.; Chen, T.; Wang, Z.; Zhao, X. Directed evolution of adenylosuccinate synthetase from Bacillus subtilis and its application in metabolic engineering (2016), J. Biotechnol., 231, 115-121 .